Ligand: Dehydroepiandrosterone sulfate
Organism: Homo sapiens

Receptors in cell-cell communication lists:
- PPARA (Peroxisome proliferator-activated receptor alpha): listed by MEBOCOST, MetaLinksDB; metabolite nuclear receptor; metabolite activation
- PPARD (Peroxisome proliferator-activated receptor delta): listed by MEBOCOST, MetaLinksDB; metabolite receptor; metabolite activation
- PPARG (Peroxisome proliferator-activated receptor gamma): listed by MEBOCOST, MetaLinksDB; metabolite nuclear receptor; metabolite activation